Polysaccharides
Mus musculus, Comparative Toxicogenomics Database, MeSH D011134

Polysaccharides results in increased expression of protein:
- Cd40, Cd80, Cd86, Il1b, Tnf (PMID 23108216)
- Ifng, Il2 (PMID 23831309)
- Rb1, Trp53 (PMID 18753065)

Polysaccharides results in increased expression of mRNA:
- Ifng, Il12b, Il1b, Tnf (PMID 23108216)
- Ifnb1, Il10, Il6 (PMID 25019244)
- Rb1, Trp53 (PMID 18753065)

Polysaccharides results in increased secretion of protein:
- Ifnb1, Il10, Il1b, Il6, Tnf (PMID 25019244)

Polysaccharides affects the localization of protein:
- Fos, Nfkb1 (PMID 25019244)
- Rela (PMID 23108216)

Polysaccharides affects the localization of protein modified form:
- Creb1, Jun (PMID 25019244)

Polysaccharides metabolite affects the expression of:
- Il6, Tnf (PMID 22145773)

Polysaccharides results in decreased expression of protein:
- Lgals3, Vegfa (PMID 25882088)

Polysaccharides results in increased phosphorylation of protein:
- Mapk1, Mapk3 (PMID 25019244)

Polysaccharides results in decreased activity of protein:
- Mmp2, Mmp9 (PMID 25882088)

Polysaccharides results in increased degradation of protein:
- Nfkbia, Nfkbib (PMID 25019244)

Polysaccharides results in increased expression of:
- Cd86 (PMID 23246459)

Polysaccharides metabolite results in decreased expression of mRNA:
- Nos2 (PMID 22145773)

Polysaccharides metabolite results in decreased expression of protein:
- Nos2 (PMID 22145773)

Polysaccharides metabolite affects the expression of mRNA:
- Ptgs2 (PMID 22145773)

Polysaccharides metabolite affects the expression of protein:
- Ptgs2 (PMID 22145773)

Polysaccharides metabolite affects the localization of protein:
- Rela (PMID 22145773)

Interactions in context:
- Polysaccharides inhibits the reaction [[Oxonic Acid analog co-treated with Hypoxanthine] results in decreased expression of ABCG2 mRNA] (PMID 34687833)
- Polysaccharides inhibits the reaction [[Oxonic Acid analog co-treated with Hypoxanthine] results in decreased expression of ABCG2 protein] (PMID 34687833)
- [1-Deoxynojirimycin co-treated with Polysaccharides] inhibits the reaction [[Dietary Fats co-treated with Streptozocin] results in increased expression of FBP2 protein] (PMID 25446853)
- [1-Deoxynojirimycin co-treated with Polysaccharides] inhibits the reaction [[Dietary Fats co-treated with Streptozocin] results in increased expression of G6PC1 protein] (PMID 25446853)
- [1-Deoxynojirimycin co-treated with Polysaccharides] inhibits the reaction [[Dietary Fats co-treated with Streptozocin] results in decreased expression of GCK protein] (PMID 25446853)
- 2-(2-amino-3-methoxyphenyl)-4H-1-benzopyran-4-one inhibits the reaction [[Polysaccharides co-treated with IFNG protein] results in increased expression of TNF protein] (PMID 23831309)
- 3-(4-methylphenylsulfonyl)-2-propenenitrile inhibits the reaction [[Polysaccharides co-treated with IFNG protein] results in increased expression of TNF protein] (PMID 23831309)
- [Polysaccharides co-treated with IFNG protein] affects the localization of RELA protein (PMID 23831309)
- [Polysaccharides co-treated with IFNG protein] results in increased expression of NOS2 mRNA (PMID 23831309)
- [Polysaccharides co-treated with IFNG protein] results in increased expression of NOS2 protein (PMID 23831309)
- [Polysaccharides co-treated with IFNG protein] results in increased expression of TNF mRNA (PMID 23831309)
- [Polysaccharides co-treated with IFNG protein] results in increased expression of TNF protein (PMID 23831309)
- [Polysaccharides co-treated with IFNG protein] results in increased phosphorylation of and results in increased degradation of NFKBIA protein (PMID 23831309)
- [Polysaccharides co-treated with IFNG protein] results in increased phosphorylation of MAPK1 protein (PMID 23831309)
- [Polysaccharides co-treated with IFNG protein] results in increased phosphorylation of MAPK3 protein (PMID 23831309)
- [Polysaccharides co-treated with IFNG protein] results in increased phosphorylation of MAPK8 protein (PMID 23831309)
- [Polysaccharides co-treated with IFNG protein] results in increased phosphorylation of MAPK9 protein (PMID 23831309)
- [Polysaccharides co-treated with IFNG protein] results in increased phosphorylation of RELA protein (PMID 23831309)
- Polysaccharides inhibits the reaction [Ditiocarb results in increased expression of IFNG protein] (PMID 26826268)
- prolinedithiocarbamate inhibits the reaction [[Polysaccharides co-treated with IFNG protein] results in increased expression of TNF protein] (PMID 23831309)
- pyrazolanthrone inhibits the reaction [[Polysaccharides co-treated with IFNG protein] results in increased expression of TNF protein] (PMID 23831309)
- SB 203580 inhibits the reaction [[Polysaccharides co-treated with IFNG protein] results in increased expression of TNF protein] (PMID 23831309)
- Polysaccharides inhibits the reaction [Ditiocarb results in increased expression of IL1B protein] (PMID 26826268)
- Polysaccharides inhibits the reaction [Lipopolysaccharides results in increased expression of IL1B mRNA] (PMID 21322561, 21875662)
- Polysaccharides inhibits the reaction [Lipopolysaccharides results in increased expression of IL1B protein] (PMID 21322561, 21875662)
- Polysaccharides inhibits the reaction [Lipopolysaccharides results in increased expression of IL6 protein] (PMID 21322561)
- [1-Deoxynojirimycin co-treated with Polysaccharides] inhibits the reaction [[Dietary Fats co-treated with Streptozocin] results in decreased expression of and results in decreased secretion of INS1 protein] (PMID 25446853)
- [1-Deoxynojirimycin co-treated with Polysaccharides] inhibits the reaction [[Dietary Fats co-treated with Streptozocin] results in increased expression of INSR protein] (PMID 25446853)
- [1-Deoxynojirimycin co-treated with Polysaccharides] inhibits the reaction [[Dietary Fats co-treated with Streptozocin] results in decreased expression of LPL mRNA] (PMID 25446853)
- Polysaccharides inhibits the reaction [Lipopolysaccharides results in increased activity of MPO protein] (PMID 21875662)
- [Polysaccharides binds to and results in increased activity of TLR4 protein] affects the localization of [RELA protein binds to NFKB1 protein] (PMID 23246459)
- Polysaccharides inhibits the reaction [Lipopolysaccharides results in increased expression of NOS2 mRNA] (PMID 21322561)
- Polysaccharides inhibits the reaction [Lipopolysaccharides results in increased localization of NOS2 protein] (PMID 21322561)
- [1-Deoxynojirimycin co-treated with Polysaccharides] inhibits the reaction [[Dietary Fats co-treated with Streptozocin] results in increased expression of PCK1 protein] (PMID 25446853)
- [1-Deoxynojirimycin co-treated with Polysaccharides] inhibits the reaction [[Dietary Fats co-treated with Streptozocin] results in increased expression of PCX protein] (PMID 25446853)
- [1-Deoxynojirimycin co-treated with Polysaccharides] results in increased expression of PDHA1 mRNA (PMID 25446853)
- [1-Deoxynojirimycin co-treated with Polysaccharides] inhibits the reaction [[Dietary Fats co-treated with Streptozocin] results in increased expression of PDK1 mRNA] (PMID 25446853)
- [1-Deoxynojirimycin co-treated with Polysaccharides] inhibits the reaction [[Dietary Fats co-treated with Streptozocin] results in decreased expression of PFKP protein] (PMID 25446853)
- [1-Deoxynojirimycin co-treated with Polysaccharides] inhibits the reaction [[Dietary Fats co-treated with Streptozocin] results in decreased expression of PKLR protein] (PMID 25446853)
- Polysaccharides inhibits the reaction [Lipopolysaccharides results in increased expression of PTGS2 mRNA] (PMID 21322561)
- Polysaccharides inhibits the reaction [Lipopolysaccharides results in increased expression of RELA mRNA] (PMID 21875662)
- Polysaccharides inhibits the reaction [[Oxonic Acid analog co-treated with Hypoxanthine] results in decreased expression of SLC17A1 protein] (PMID 34687833)
- Polysaccharides inhibits the reaction [[Oxonic Acid analog co-treated with Hypoxanthine] results in increased expression of SLC22A12 mRNA] (PMID 34687833)
- Polysaccharides inhibits the reaction [[Oxonic Acid analog co-treated with Hypoxanthine] results in increased expression of SLC22A12 protein] (PMID 34687833)
- Polysaccharides inhibits the reaction [[Oxonic Acid analog co-treated with Hypoxanthine] results in decreased expression of SLC22A6 mRNA] (PMID 34687833)
- Polysaccharides inhibits the reaction [[Oxonic Acid analog co-treated with Hypoxanthine] results in decreased expression of SLC22A6 protein] (PMID 34687833)
- Polysaccharides inhibits the reaction [Lipopolysaccharides results in increased expression of TLR2 mRNA] (PMID 21875662)
- Polysaccharides binds to and affects the activity of TLR4 protein (PMID 23108216)
- Polysaccharides binds to and results in increased activity of TLR4 protein (PMID 23246459)
- TLR4 protein affects the reaction [Polysaccharides results in increased chemical synthesis of Nitric Oxide] (PMID 23246459)
- Polysaccharides inhibits the reaction [Lipopolysaccharides results in increased expression of TNF mRNA] (PMID 21875662)
- Polysaccharides inhibits the reaction [Lipopolysaccharides results in increased expression of TNF protein] (PMID 21322561, 21875662)
- Polysaccharides inhibits the reaction [[Oxonic Acid analog co-treated with Hypoxanthine] results in increased activity of XDH protein] (PMID 34687833)

Effects on cell and tissue processes:
- Polysaccharides inhibits the reaction [Ditiocarb results in decreased alpha-amylase activity], in Serum (PMID 26826268)
- Polysaccharides results in increased apoptotic process, in Skin, Cell Line, Tumor (PMID 25882088)
- Polysaccharides results in increased CD80 biosynthetic process, in Bone Marrow, Dendritic Cells (PMID 23108216)
- Polysaccharides results in increased CD86 biosynthetic process, in Leg Bones, Bone Marrow, Dendritic Cells (PMID 23246459)
- Polysaccharides results in increased CD86 biosynthetic process, in Bone Marrow, Dendritic Cells (PMID 23108216)
- Polysaccharides results in decreased cell population proliferation, in Skin, Cell Line, Tumor (PMID 25882088)
- Polysaccharides results in increased cell population proliferation, in Spleen, Cells, Cultured (PMID 25019244)
- Polysaccharides results in increased cell population proliferation, in B-Lymphocytes, Cells, Cultured (PMID 25019244)
- Polysaccharides results in increased dendritic cell differentiation, in Bone Marrow Cells, Cells, Cultured (PMID 25019244)
- TLR4 protein affects the reaction [Polysaccharides results in increased dendritic cell differentiation], in Bone Marrow Cells, Cells, Cultured (PMID 25019244)
- Polysaccharides results in decreased endocytosis, in Bone Marrow, Dendritic Cells (PMID 23108216)
- [Polysaccharides binds to and results in increased activity of TLR4 protein] which affects ERK1 and ERK2 cascade, in Leg Bones, Bone Marrow, Dendritic Cells (PMID 23246459)
- Polysaccharides inhibits the reaction [Ditiocarb results in decreased glutathione peroxidase activity], in Serum (PMID 26826268)
- Polysaccharides results in increased interleukin-12 production, in Bone Marrow, Dendritic Cells, Cells, Cultured (PMID 25019244)
- [Polysaccharides binds to and results in increased activity of TLR4 protein] which affects JNK cascade, in Leg Bones, Bone Marrow, Dendritic Cells (PMID 23246459)
- Polysaccharides inhibits the reaction [[Oxonic Acid analog co-treated with Hypoxanthine] results in increased leukocyte migration involved in inflammatory response], in Kidney (PMID 34687833)
- Polysaccharides inhibits the reaction [Ditiocarb results in increased lipid catabolic process], in Serum (PMID 26826268)
- [1-Deoxynojirimycin co-treated with Polysaccharides] inhibits the reaction [[Dietary Fats co-treated with Streptozocin] results in increased lipid oxidation], in Liver (PMID 25446853)
- Polysaccharides results in increased lipid oxidation, in Liver (PMID 25305479)
- Polysaccharides results in increased mature conventional dendritic cell differentiation, in Bone Marrow, Dendritic Cells (PMID 23108216)
- TLR4 protein affects the reaction [Polysaccharides results in increased mature conventional dendritic cell differentiation], in Bone Marrow, Dendritic Cells (PMID 23108216)
- Polysaccharides affects negative regulation of endocytosis, in Leg Bones, Bone Marrow, Dendritic Cells (PMID 23246459)
- Polysaccharides results in increased nitric oxide biosynthetic process, in Macrophages, Cell Line (PMID 25019244)
- Polysaccharides results in increased nitric oxide biosynthetic process, in Bone Marrow, Dendritic Cells, Cells, Cultured (PMID 25019244)
- [Polysaccharides binds to and results in increased activity of TLR4 protein] which affects p38MAPK cascade, in Leg Bones, Bone Marrow, Dendritic Cells (PMID 23246459)
- Polysaccharides affects positive regulation of cell population proliferation, in Spleen, Cells, Cultured (PMID 23831309)
- [1-Deoxynojirimycin co-treated with Polysaccharides] inhibits the reaction [[Dietary Fats co-treated with Streptozocin] results in decreased positive regulation of insulin secretion], in Serum (PMID 25446853)
- Polysaccharides affects positive regulation of interleukin-12 production, in Leg Bones, Bone Marrow, Dendritic Cells (PMID 23246459)
- Polysaccharides affects positive regulation of interleukin-12 production, in Bone Marrow, Dendritic Cells (PMID 23108216)
- TLR4 protein affects the reaction [Polysaccharides affects positive regulation of interleukin-12 production], in Leg Bones, Bone Marrow, Dendritic Cells (PMID 23246459)
- Polysaccharides affects positive regulation of interleukin-1 beta production, in Leg Bones, Bone Marrow, Dendritic Cells (PMID 23246459)
- Polysaccharides affects positive regulation of interleukin-1 beta production, in Bone Marrow, Dendritic Cells (PMID 23108216)
- Polysaccharides affects positive regulation of MAP kinase activity, in Bone Marrow, Dendritic Cells (PMID 23108216)
- Polysaccharides affects positive regulation of MHC class I biosynthetic process, in Bone Marrow, Dendritic Cells (PMID 23108216)
- Polysaccharides affects positive regulation of MHC class II biosynthetic process, in Leg Bones, Bone Marrow, Dendritic Cells (PMID 23246459)
- Polysaccharides affects positive regulation of MHC class II biosynthetic process, in Bone Marrow, Dendritic Cells (PMID 23108216)
- Polysaccharides affects positive regulation of myeloid dendritic cell activation, in Leg Bones, Bone Marrow, Dendritic Cells (PMID 23246459)
- Polysaccharides affects positive regulation of NF-kappaB transcription factor activity, in Macrophages, Cell Line (PMID 23831309)
- Polysaccharides affects positive regulation of NIK/NF-kappaB signaling, in Bone Marrow, Dendritic Cells (PMID 23108216)
- [Polysaccharides binds to and results in increased activity of TLR4 protein] which affects positive regulation of NIK/NF-kappaB signaling, in Leg Bones, Bone Marrow, Dendritic Cells (PMID 23246459)
- 2-(2-amino-3-methoxyphenyl)-4H-1-benzopyran-4-one inhibits the reaction [[Polysaccharides co-treated with IFNG protein] affects positive regulation of nitric oxide biosynthetic process], in Macrophages, Cell Line (PMID 23831309)
- 3-(4-methylphenylsulfonyl)-2-propenenitrile inhibits the reaction [[Polysaccharides co-treated with IFNG protein] affects positive regulation of nitric oxide biosynthetic process], in Macrophages, Cell Line (PMID 23831309)
- Polysaccharides affects positive regulation of nitric oxide biosynthetic process, in Leg Bones, Bone Marrow, Dendritic Cells (PMID 23246459)
- [Polysaccharides co-treated with IFNG protein] affects positive regulation of nitric oxide biosynthetic process, in Macrophages, Cell Line (PMID 23831309)
- prolinedithiocarbamate inhibits the reaction [[Polysaccharides co-treated with IFNG protein] affects positive regulation of nitric oxide biosynthetic process], in Macrophages, Cell Line (PMID 23831309)
- pyrazolanthrone inhibits the reaction [[Polysaccharides co-treated with IFNG protein] affects positive regulation of nitric oxide biosynthetic process], in Macrophages, Cell Line (PMID 23831309)
- SB 203580 inhibits the reaction [[Polysaccharides co-treated with IFNG protein] affects positive regulation of nitric oxide biosynthetic process], in Macrophages, Cell Line (PMID 23831309)
- TLR4 protein affects the reaction [Polysaccharides affects positive regulation of nitric oxide biosynthetic process], in Leg Bones, Bone Marrow, Dendritic Cells (PMID 23246459)
- Polysaccharides results in increased positive regulation of reactive oxygen species metabolic process, in Liver (PMID 25305479)
- Polysaccharides affects positive regulation of T cell activation, in Leg Bones, Bone Marrow, Dendritic Cells (PMID 23246459)
- Polysaccharides affects positive regulation of T cell activation, in Bone Marrow, Dendritic Cells (PMID 23108216)
- 2-(2-amino-3-methoxyphenyl)-4H-1-benzopyran-4-one inhibits the reaction [[Polysaccharides co-treated with IFNG protein] affects positive regulation of tumor necrosis factor production], in Macrophages, Cell Line (PMID 23831309)
- 3-(4-methylphenylsulfonyl)-2-propenenitrile inhibits the reaction [[Polysaccharides co-treated with IFNG protein] affects positive regulation of tumor necrosis factor production], in Macrophages, Cell Line (PMID 23831309)
- Polysaccharides affects positive regulation of tumor necrosis factor production, in Leg Bones, Bone Marrow, Dendritic Cells (PMID 23246459)
- Polysaccharides affects positive regulation of tumor necrosis factor production, in Bone Marrow, Dendritic Cells (PMID 23108216)
- [Polysaccharides co-treated with IFNG protein] affects positive regulation of tumor necrosis factor production, in Macrophages, Cell Line (PMID 23831309)
- prolinedithiocarbamate inhibits the reaction [[Polysaccharides co-treated with IFNG protein] affects positive regulation of tumor necrosis factor production], in Macrophages, Cell Line (PMID 23831309)
- pyrazolanthrone inhibits the reaction [[Polysaccharides co-treated with IFNG protein] affects positive regulation of tumor necrosis factor production], in Macrophages, Cell Line (PMID 23831309)
- SB 203580 inhibits the reaction [[Polysaccharides co-treated with IFNG protein] affects positive regulation of tumor necrosis factor production], in Macrophages, Cell Line (PMID 23831309)
- Polysaccharides affects positive regulation of type II interferon production, in Bone Marrow, Dendritic Cells (PMID 23108216)
- Polysaccharides inhibits the reaction [Ditiocarb results in decreased superoxide dismutase activity], in Serum (PMID 26826268)
- Polysaccharides inhibits the reaction [[[Oxonic Acid analog co-treated with Hypoxanthine] affects urate metabolic process] which results in increased abundance of Uric Acid], in Serum (PMID 34687833)
